Relations of Homo sapiens NAP1L1P3 in Comparative Toxicogenomics Database, through Pathway Commons

NAP1L1P3 is affected by aristolochic acid A [PMID 33212167].